FBXL5 (Homo sapiens): relations recorded in Comparative Toxicogenomics Database
Gene-to-gene relations here were derived automatically, often by joining two papers through a shared chemical. They need not mean that one gene acts on the other.

FBXL5 is affected by (-)-epigallocatechin 3-gallate [PMID 22079256]; Arsenic [PMID 18414638]; CGP 52608 [PMID 28238834]; N(alpha)-methyl-L-tryptophan [PMID 31054353]; Selenium [PMID 19244175]; aflatoxin B1 [PMID 27153756]; all-trans-retinoic acid [PMID 23724009, 33167477]; benzo[a]pyrene [PMID 20106945, 21632981, 22228805, 22316170, 26238291]; benzo[a]pyrene diol epoxide I [PMID 19150397]; butan-1-ol [PMID 29432896]; cadmium atom [PMID 24284285, 35301059]; chromium(6+) [PMID 30690063]; cisplatin [PMID 27392435]; coumestrol [PMID 19167446]; dicrotophos [PMID 28302478]; disodium selenite [PMID 18175754]; formaldehyde [PMID 20655997]; potassium chromate [PMID 22079256, 22714537]; silicon dioxide [PMID 25351596]; sodium arsenite [PMID 25493608, 29319823]; sunitinib [PMID 31533062]; valproic acid [PMID 23179753, 25979313, 29154799].
FBXL5 is in a complex with RORA.